# Late macropinosomes
Type: phenotype
Organism: Homo sapiens
Identifier: SIGNOR-PH229

Curated causal relations that act on it:
- Early macropinosomes (phenotype) up-regulates Late macropinosomes (phenotype) (indirect).
  Evidence (PMID 39000072; Homo sapiens): The early macropinosomes continue to mature into late macropinosomes, which fuse with lysosomes and degrade their cargos.
- RAB7A (Ras-related protein Rab-7a) up-regulates Late macropinosomes (phenotype) (indirect).
  Evidence (PMID 19693279; Homo sapiens): Rab7 is localized on later macropinosomes. Rab21 is localized on macropinosomes at an intermediate stage partially overlapping with Rab5 and Rab7, and then dissociates from the macropinosomes prior to Lamp1 acquisition by fusing with lysosomes.